Organism: Homo sapiens

Regulation collected from pathway and interaction resources:
1. GNAI2 (Guanine nucleotide-binding protein G(i) subunit alpha-2) acts on [this gene product] [CellTalkDB, Cellinker, Fantom5, HPRD, Ramilowski2015, connectomeDB2020, iTALK; PMID 10727522]
2. LPA (Apolipoprotein(a)) acts on [this gene product] [CellTalkDB; PMID 25849892]
3. Signalling regulators without a cited paper, each acts on [this gene product]: ADGRE5 [CellPhoneDB]
4. Signalling regulators without a cited paper, each activates [this gene product]: ARRB1, GRK4, PPARA, PRKACB, PRKACG, PRKAR1A, PRKAR1B, PRKAR2A, PRKAR2B, PRKCA, PRKCB [Wang]
5. FOXP3 (Forkhead box protein P3) regulates transcription of [this gene product] [HTRIdb; PMID 20554955]
6. 11132720 acts on [this gene product] [Guide2Pharma; PMID 19366702]
7. 5497152 acts on [this gene product] [Guide2Pharma; PMID 10488122]
8. 6440220 acts on [this gene product] [Guide2Pharma; PMID 17092771]
9. Binding partners, no direction known: AGA [Cui2007, Wang]; APC [Cui2007, Wang]; ASAH1 [Cui2007, Wang]; CD74 [HuRI, IntAct; PMID 32296183]; TGM2 [Cui2007, Wang]

Intercellular roles and location: adhesion, cell adhesion, cell surface, cell surface ligand, extracellular, intracellular, plasma membrane, plasma membrane transmembrane, receptor, transmembrane

Target: LPAR3
Identifier: Q9UBY5
Protein name: Lysophosphatidic acid receptor 3